Utrn (MGI:MGI:104631)
GO-CAM causal activity model. Organism: Mus musculus.

Annotated activities:
- Utrn acts causally upstream of or within adult somatic muscle development [author statement supported by traceable reference: PMID 1461282]
- Utrn has protein binding; input Pgm5 [physical interaction: PMID 7890770]
- Utrn has protein binding; input Dmd [physical interaction: PMID 7890770]
- Utrn has protein binding; input Sgca [physical interaction: PMID 1461282]
Other statements:
- Utrn (located in neuromuscular junction (part of cell of skeletal muscle; part of hindlimb)) [direct assay: PMID 17119023]
- Utrn (located in neuromuscular junction (part of fast muscle cell)) [direct assay: PMID 12808150]
- Utrn (located in neuromuscular junction (part of quadriceps femoris muscle; part of cell of skeletal muscle)) [direct assay: PMID 9674605]
- Utrn (located in neuromuscular junction) [direct assay: PMID 1461282]
- Utrn (located in sarcolemma (part of slow muscle cell)) [direct assay: PMID 12808150]
- Utrn (located in synapse) [direct assay: PMID 10995443]
- Utrn (part of dystrophin-associated glycoprotein complex) [direct assay: PMID 7890770]
- Utrn (part of protein-containing complex) [sequence orthology: PMID 18468998]